# [1-hydroxy-2-(trimethylamino)ethyl]phosphonate dioxygenase
KEGG ortholog K24290
Symbol: tmpB
EC: 1.13.11.90

Functional classification
- KEGG Orthology (KO) > Not Included in Pathway or Brite > Unclassified: metabolism > Enzymes with EC numbers
- Enzymes > 1. Oxidoreductases > 1.13  Acting on single donors with incorporation of molecular oxygen (oxygenases) > 1.13.11  With incorporation of two atoms of oxygen > 1.13.11.90  [1-hydroxy-2-(trimethylamino)ethyl]phosphonate dioxygenase (glycine-betaine-forming)

Cross-references
- COG: COG4341

References
- Aravind L and Koonin EV. The HD domain defines a new superfamily of metal-dependent phosphohydrolases. Trends Biochem Sci 23:469-72 (1998) PMID:9868367
- Rajakovich LJ et al. A New Microbial Pathway for Organophosphonate Degradation Catalyzed by Two Previously Misannotated Non-Heme-Iron Oxygenases. Biochemistry 58:1627-1647 (2019) doi:10.1021/acs.biochem.9b00044
